EC 1.3.1.34: 2,4-dienoyl-CoA reductase [(2E)-enoyl-CoA-producing]

Reaction catalysed:
- a 4,5-saturated-(2E)-enoyl-CoA + NADP(+) = a (2E,4E)-dienoyl-CoA + NADPH + H(+)
- a (2E,4Z)-dienoyl-CoA + NADPH + H(+) = a 4,5-saturated-(2E)-enoyl-CoA + NADP(+)
Other names: 2,4-dienoyl-CoA reductase (NADPH); 4-enoyl-CoA reductase (NADPH)
Comments:
- This bacterial enzyme catalyzes the reduction of either (2E,4E)-2,4-dienoyl-CoA or (2E,4Z)-2,4-dienoyl-CoA to (2E)-2-enoyl-CoA.
- The enzyme from Escherichia coli contains FAD, FMN, and an [4Fe-4S] iron sulfur cluster. cf. EC 1.3.1.124.
Class: Oxidoreductases (EC 1.-.-.-) > Acting on the CH-CH group of donors (EC 1.3.-.-) > With NAD(+) or NADP(+) as acceptor (EC 1.3.1.-)
Rhea reactions: a 4,5-saturated-(2E)-enoyl-CoA + NADP(+) = a (2E,4E)-dienoyl-CoA + NADPH + H(+) (RHEA:12136); a (2E,4Z)-dienoyl-CoA + NADPH + H(+) = a 4,5-saturated-(2E)-enoyl-CoA + NADP(+) (RHEA:45232)
Cofactors recorded on its proteins: FMN (1), FAD (1), [4Fe-4S] cluster (1)
Pathways recorded on its proteins:
- Lipid metabolism; fatty acid beta-oxidation (2)

Swiss-Prot proteins (2 in 2 organisms):
- Bacillus subtilis (strain 168): fadH (O34717)
- Escherichia coli (strain K12): fadH (P42593)
